Organism: Oenococcus oeni (strain ATCC BAA-331 / PSU-1)

Sub-pathway: XMP from xanthine
Step 1 of 1: Xanthine phosphoribosyltransferase, gene xpt (OEOE_0537), UniProt Q04GD7, EC 2.4.2.22
  XMP + diphosphate = xanthine + 5-phospho-alpha-D-ribose 1-diphosphate [RHEA:10800]
  Location: Cytoplasm
  Function: Converts the preformed base xanthine, a product of nucleic acid breakdown, to xanthosine 5'-monophosphate (XMP), so it can be reused for RNA or DNA synthesis.
  Evidence for the pathway: by sequence model

Pathway: XMP biosynthesis via salvage pathway (purine metabolism) in Oenococcus oeni (strain ATCC BAA-331 / PSU-1).
